Caffeyl aldehyde (cpd07830) in ModelSEED biochemistry

formula C9H8O3, charge 0, mass 164.0; SMILES O=C/C=C/c1ccc(O)c(O)c1; InChIKey AXMVYSVVTMKQSL-OWOJBTEDSA-N

Synonyms: (2E)-3-(3,4-dihydroxyphenyl)acrylaldehyde; (2E)-3-(3,4-dihydroxyphenyl)prop-2-enal; (E)-3,4-dihydroxycinnamaldehyde; (E)-caffeyl aldehyde; 3,4-Dihydroxycinnamaldehyde; 3,4-dihydroxycinnamaldehyde; Caffeic aldehyde; caffealdehyde

KEGG C10945; MetaCyc CPD-18120; ChEBI 28323

Formed in:
- p-Coumaraldehyde => Caffeyl aldehyde (rxn04433, EC 1.14.13.-)
- H2O + p-Coumaraldehyde => 2 H+ + Caffeyl aldehyde (rxn32188, EC 1.14.13.-)
- Caffeyl aldehyde [inside] <=> Caffeyl aldehyde [outside] (rxn32650)
- O2 + p-Coumaraldehyde + Reduced flavin <=> H2O + H+ + Caffeyl aldehyde + Flavin (rxn47775)
Consumed in:
- NADP + CoA + Caffeyl aldehyde <=> NADPH + H+ + Caffeoyl-CoA (rxn01425, EC 1.2.1.44)
- NADPH + H+ + Caffeyl aldehyde <=> NADP + Caffeyl alcohol (rxn04425, EC 1.1.1.195)
- S-Adenosyl-L-methionine + Caffeyl aldehyde <=> S-Adenosyl-homocysteine + H+ + Ferulaldehyde (rxn04428, EC 2.1.1.68)
- O2 + Caffeyl aldehyde => H+ + (2E,4Z,6E)-5-formyl-2-hydroxy-8-oxoocta-2,4,6-trienoate (rxn45875)
- O2 + Caffeyl aldehyde => H+ + (2E,4Z,5E)-2-hydroxy-7-oxo-(2-oxoethylidene)hepta-2,5-dienoate (rxn46312)